RHEA:30067: betaine aldehyde + NADP(+) + H2O = glycine betaine + NADPH + 2 H(+)

Left side:
- betaine aldehyde: CHEBI:15710; formula C5H12NO, charge 1; SMILES C[N+](C)(C)CC=O
- NADP(+) [NADP(3−)]: CHEBI:58349; formula C21H25N7O17P3, charge -3; SMILES NC(=O)c1ccc[n+]([C@@H]2O[C@H](COP(=O)([O-])OP(=O)([O-])OC[C@H]3O[C@@H](n4cnc5c(N)ncnc54)[C@H](OP(=O)([O-])[O-])[C@@H]3O)[C@@H](O)[C@H]2O)c1
- H2O [water]: CHEBI:15377; formula H2O, charge 0; SMILES O
Right side:
- glycine betaine: CHEBI:17750; formula C5H11NO2, charge 0; SMILES C[N+](C)(C)CC(=O)[O-]
- NADPH [NADPH(4−)]: CHEBI:57783; formula C21H26N7O17P3, charge -4; SMILES NC(=O)C1=CN([C@@H]2O[C@H](COP(=O)([O-])OP(=O)([O-])OC[C@H]3O[C@@H](n4cnc5c(N)ncnc54)[C@H](OP(=O)([O-])[O-])[C@@H]3O)[C@@H](O)[C@H]2O)C=CC1
- 2 x H(+) [hydron]: CHEBI:15378; formula H, charge 1; SMILES [H+]
Reaction SMILES (left to right): [H]C(=O)C[N+](C)(C)C.NC(=O)C1=CC=C[N+]([C@@H]2O[C@H](COP(=O)([O-])OP(=O)([O-])OC[C@H]3O[C@@H](N4C=NC5=C4N=CN=C5N)[C@H](OP(=O)([O-])[O-])[C@@H]3O)[C@@H](O)[C@H]2O)=C1.[H]O[H]>>C[N+](C)(C)CC(=O)[O-].NC(=O)C1=CN([C@@H]2O[C@H](COP(=O)([O-])OP(=O)([O-])OC[C@H]3O[C@@H](N4C=NC5=C4N=CN=C5N)[C@H](OP(=O)([O-])[O-])[C@@H]3O)[C@@H](O)[C@H]2O)C=CC1.[H+].[H+]
Status: approved, chemically balanced.
Cross-references: KEGG R02566

Enzymes curated in Swiss-Prot (2 proteins, 2 organisms):
- Escherichia coli (strain K12): betB, Betaine aldehyde dehydrogenase (P17445; physiological direction left-to-right; experimental; PMID:2194570, PMID:3512525)
- Pseudomonas aeruginosa (strain ATCC 15692 / DSM 22644 / CIP 104116 / JCM 14847 / LMG 12228 / 1C / PRS 101 / PAO1): betB, NAD/NADP-dependent betaine aldehyde dehydrogenase (Q9HTJ1; physiological direction left-to-right; experimental; PMID:11104673)

Literature: PMID:2194570, PMID:11104673, PMID:3512525
